3Prime-OH-Terminated-RNAs (cpd36055) in ModelSEED biochemistry

formula C5H8O7PR2, charge -1; SMILES *OP(=O)([O-])OC[C@H]1O[C@@H](*)[C@H](O)[C@@H]1O

Synonyms: 5'-hydroxy-[RNA]; a 5'-hydroxyl terminated RNA; an [RNA]-3'-hydroxyl

MetaCyc 3Prime-OH-Terminated-RNAs

Consumed in:
- ATP + p-his-tRNAS + 3Prime-OH-Terminated-RNAs <=> PPi + AMP + RNA-Holder (rxn41932, EC 6.5.1.3)
- App-his-tRNAs + 3Prime-OH-Terminated-RNAs <=> AMP + 2 H+ + RNA-Holder (rxn42365)